Pathway figure: Molecular mechanisms of cisplatin cytotoxicity in acute promyelocytic leukemia cells
Paper: Molecular mechanisms of cisplatin cytotoxicity in acute promyelocytic leukemia cells. Sanjay Kumar, et al. Oncotarget. 2015 Dec 1;6(38):40734-40746. PMC4747365, Figure 7
Possible Homo sapiens genes, matched automatically to the figure's text: BAX, CASP9, CASP3

Caption: The overall molecular mechanisms of cisplatin cytotoxicity in APL cells involve many steps. In brief, cisplatin enters into the cell and interacts with DNA to form DNA adduct and also inhibits DNA synthesis. It produces ROS and creates oxidative stress inside the cell. DNA adduct formation and oxidative stress in APL cells cause the activation of p53 signaling and AP-1 phosphorylation leading to a change in mitochondrial membrane potential and cell cycle arrest in cells. This leads to cytochrome C release from the mitochondria, which activates caspase 9 and a series of complexes leading to activation of caspase 3 and apoptosis. Cisplatin cytotoxicity also modulates MAPK signaling pathway and overall leads to cancer cell death [].
